Relations of Homo sapiens PPP1R1B in PhosphoSitePlus, through Pathway Commons

PPP1R1B has its phosphorylation controlled by CHUK [PMID 11717349, 11880652, 15536496, 15726118, 17194217, 17213860 and 9 more]; PRKACA [PMID 6296685, 6501302, 11717349, 11880652, 15536496, 15726118 and 11 more].
PPP1R1B has its state changed by PRKACA [PMID 6296685, 6501302, 11717349, 11880652, 15536496, 15726118 and 11 more].